Predicted human protein complexes, hu.MAP 2.0, confidence level 4 of 5 (1 is the highest)

Complex 01374: PARVA, PARVG, LIMS1, PARVB, CMAS, RSU1, ILK
Complex 01378: EPOR, EPO
Complex 01379: WFDC9, CTSC
Complex 01392: TSNAXIP1, CCDC186, VAT1L, PIBF1, YES1
Complex 01393: EIF4B, MAP4, RBMX
Complex 01395: TXNDC9, TUBAL3
Complex 01397: SH3BP1, RTCB, GART
Complex 01406: CPNE2, EBF3, HIP1
Complex 01407: ZNF414, CCL22, KDM4B, KDM4A
Complex 01416: ITPRID2, VPS33B, FKBP15, WWOX, WBP1
Complex 01417: SYDE1, APBB1
Complex 01418: METTL21A, HSPA1B, ISYNA1, GSTO2, ALDOC, ALDOA, NIT1, PDXP
Complex 01419: BLOC1S2, BLOC1S3, BLOC1S5, BLOC1S6, DTNBP1, SRCIN1, SNAPIN, BCAS4
Complex 01424: SLC30A4, PRPF40B, RBM25, RGS9
Complex 01428: CA8, IGHG3
Complex 01430: SPECIALin_UniProt_but_no_gene, SRSF11, LUC7L3, RBM39, DDX46, PELP1, U2AF2
Complex 01436: CBFB, APRT
Complex 01443: SDCCAG8, IKBKG
Complex 01447: SPOUT1, DIMT1, SRP72, GNL3L, MRM3
Complex 01449: BCL11A, ZNF296, MBD3L1, UBXN4, BEND7
Complex 01452: TGOLN2, ARF6
Complex 01454: TOP3B, FXR2, FXR1, FMR1
Complex 01457: RGPD5;RGPD6, RANGAP1, USP9X
Complex 01459: LSM14B, SEMG2, SEMG1, SIRT3, NUPR1
Complex 01461: MYO1C, MYO1E
Complex 01462: MLXIPL, MLXIP, CSPG5, MLX
Complex 01464: ADGRE2, ADGRE5, TPST1, DRAM2, NNT
Complex 01465: PCDH12, PCDH10, PCDH17, CLIC3
Complex 01468: FBXO45, PRR36, FBXW7
Complex 01470: POLR3GL, POLR3A, POLR3G, POLR3C, POLR3B, POLR3D, POLR3F, POLR3E, POLR3H, CRCP
Complex 01471: MAK16, NOC2L
Complex 01474: CDC42BPB, LURAP1L, UBXN2B, IFT140, SHTN1
Complex 01485: ZC3HAV1, PRDM15, ZNF768, RBM19, KHNYN
Complex 01486: SLC22A5, SLC19A3, SLC6A6, PDZK1, SH2D5
Complex 01487: SLC38A3, PEX10, DHRS7, MTCL3, SCN3B
Complex 01489: SPATA22, GPR119, GFAP, DES
Complex 01491: FAM20B, P2RX4
Complex 01493: ZNF692, H1-1, RPS26P11
Complex 01497: NUDT8, ODAPH
Complex 01499: ALDH18A1, LONP1, PC